ANO2 (Homo sapiens): relations recorded in Comparative Toxicogenomics Database
Gene-to-gene relations here were derived automatically, often by joining two papers through a shared chemical. They need not mean that one gene acts on the other.

ANO2 is affected by 2-palmitoylglycerol [PMID 37199045]; Aflatoxin B2 alpha [PMID 30157460]; CGP 52608 [PMID 28238834]; aflatoxin B1 [PMID 30157460]; all-trans-retinoic acid [PMID 23830798]; benzo[a]pyrene [PMID 27901495]; benzo[e]pyrene [PMID 30157460]; bisphenol A [PMID 31601247]; doxorubicin [PMID 29803840]; fulvestrant [PMID 31601247]; methapyrilene [PMID 30157460]; methotrexate [PMID 24449571]; nickel sulfate [PMID 22714537]; sodium arsenite [PMID 22714537, 28589171]; sulforaphane [PMID 31838189]; valproic acid [PMID 23179753, 28001369].
ANO2 is in a complex with RORA.